4'-hydroxyflavanone
Homo sapiens, Comparative Toxicogenomics Database, MeSH C561123

4'-hydroxyflavanone binds to protein:
- SHBG (PMID 25349334)
